Cds2 (MGI:MGI:1332236)
Organism: Mus musculus
Type: Gene Ontology causal activity model

Other statements:
- Cds2 (located in endoplasmic reticulum) [PMID 16023307]